Automatic matches of the figure's words to Homo sapiens gene names (unchecked): TLR4, CGA, SIRT1, IRS1, ACLY, FASN, TXNIP, NLRP3, CD36, LDLR

Caption: Mechanisms of dietary polyphenols in modulating glycolipid metabolism to suppress HCC. This schematic illustrates the coordinated mechanisms through which dietary polyphenols concurrently regulate the interconnected glucose and lipid metabolic pathways to suppress hepatocellular carcinoma. Polyphenols ameliorate glucose metabolism by enhancing insulin sensitivity through the IRS/PI3K/AKT signaling axis and inhibiting gluconeogenesis via downregulation of G6Pase and PEPCK. Concurrently, they reshape lipid homeostasis by activating AMPK/SIRT1 to suppress SREBP-1c-mediated lipogenesis and key enzymes including ACC and FASN, while promoting fatty acid β-oxidation through the PPARα/CPT-1 pathway. Additional modulation of cholesterol metabolism occurs through FXR activation and LDLR upregulation. Collectively, these multi-targeted actions restore metabolic balance, further supported by the activation of the Nrf2-mediated antioxidant response and suppression of NF-κB/NLRP3-driven inflammation, ultimately inhibiting HCC progression
Paper: Dietary polyphenols and hepatocellular carcinoma: protective mechanisms, challenges, and future directions. Tonghua Yang, et al. Discov Oncol. 2026 Dec;17(NA). PMC13149722, F5
Pathway figure: Dietary polyphenols in modulating glycolipid metabolism to suppress HCC
